Organism: Homo sapiens

Ligands in cell-cell communication lists:
- Glycerol: listed by MetaLinksDB; metabolite binding; score 545
- Sulfate: listed by MetaLinksDB; metabolite binding; score 545

Receptor: ADGRG2
Protein name: Adhesion G protein-coupled receptor G2